Relations of Homo sapiens RPS14 in Comparative Toxicogenomics Database, through Pathway Commons
This database curates links between chemicals and genes. Its gene-to-gene pairs are inferred by rule, often only because both genes are linked to the same chemical, so the cited papers may not show a direct effect.

RPS14 has its expression controlled by FGF2 [PMID 37664457]; INS [PMID 28628672].
RPS14 has its state changed by AQP7 [PMID 11972053, 32406909]; AQP9 [PMID 11972053, 19341753, 32406909]; AS3MT [PMID 28537708, 32406909]; CTSL [PMID 23968587, 32406909]; GSTO1 [PMID 16930657, 32406909]; PNP [PMID 12928150, 19248796, 32406909]; SLCO1B1 [PMID 16479312, 32406909].
RPS14 is affected by 17beta-estradiol [PMID 23019147]; 2,4,6-tribromophenol [PMID 31675489]; 2,4-dibromophenyl 2,4,6-tribromophenyl ether [PMID 31675489]; 3,3',5,5'-tetrabromobisphenol A [PMID 31675489]; 3-isobutyl-1-methyl-7H-xanthine [PMID 28628672]; Bisphenol B [PMID 34186270]; CGP 52608 [PMID 28238834]; FR900359 [PMID 37730182]; all-trans-retinoic acid [PMID 23724009, 33167477]; aristolochic acid A [PMID 33212167]; arsenite(3-) [PMID 32406909]; bisphenol A [PMID 29275510, 30903817, 32145629, 35598803, 37567409]; bisphenol F [PMID 28628672, 34186270]; caffeine [PMID 31195006]; cyclosporin A [PMID 20106945]; decabromodiphenyl ether [PMID 31675489]; dexamethasone [PMID 28628672]; indometacin [PMID 28628672]; ivermectin [PMID 32959892]; lead(0) [PMID 28903495]; ribonucleotide; sodium arsenite [PMID 28595984, 30528433]; sunitinib [PMID 31533062]; valproic acid [PMID 17292431, 25979313, 29154799].
RPS14 is in a complex with G3BP1; RORA.